Organism: Homo sapiens

Regulation collected from pathway and interaction resources:
1. USP7 (Ubiquitin C-terminal hydrolase 7) activates [this gene product] [BioGRID, HPRD, Lit-BM-17, SPIKE; PMID 27302477, 16713569, 18410486, 23105109]
2. BIRC6+RPS27A complex activates [this gene product] [SIGNOR; PMID 34199813]
3. BIRC6+UBA52 complex activates [this gene product] [SIGNOR; PMID 34199813]
4. BIRC6+UBB complex activates [this gene product] [SIGNOR; PMID 34199813]
5. BIRC6+UBC complex activates [this gene product] [SIGNOR; PMID 34199813]
6. RPS27A+UBE2A complex activates [this gene product] [SIGNOR; PMID 34199813]
7. RPS27A+UBE2B complex activates [this gene product] [SIGNOR; PMID 34199813]
8. RPS27A+UBE2C complex activates [this gene product] [SIGNOR; PMID 34199813]
9. RPS27A+UBE2D1 complex activates [this gene product] [SIGNOR; PMID 34199813]
10. RPS27A+UBE2D2 complex activates [this gene product] [SIGNOR; PMID 34199813]
11. RPS27A+UBE2D3 complex activates [this gene product] [SIGNOR; PMID 34199813]
12. RPS27A+UBE2D4 complex activates [this gene product] [SIGNOR; PMID 34199813]
13. RPS27A+UBE2E1 complex activates [this gene product] [SIGNOR; PMID 34199813]
14. RPS27A+UBE2E2 complex activates [this gene product] [SIGNOR; PMID 34199813]
15. RPS27A+UBE2E3 complex activates [this gene product] [SIGNOR; PMID 34199813]
16. RPS27A+UBE2G1 complex activates [this gene product] [SIGNOR; PMID 34199813]
17. RPS27A+UBE2G2 complex activates [this gene product] [SIGNOR; PMID 34199813]
18. RPS27A+UBE2H complex activates [this gene product] [SIGNOR; PMID 34199813]
19. RPS27A+UBE2I complex activates [this gene product] [SIGNOR; PMID 34199813]
20. RPS27A+UBE2J1 complex activates [this gene product] [SIGNOR; PMID 34199813]
21. RPS27A+UBE2J2 complex activates [this gene product] [SIGNOR; PMID 34199813]
22. RPS27A+UBE2K complex activates [this gene product] [SIGNOR; PMID 34199813]
23. RPS27A+UBE2L3 complex activates [this gene product] [SIGNOR; PMID 34199813]
24. RPS27A+UBE2L5 complex activates [this gene product] [SIGNOR; PMID 34199813]
25. RPS27A+UBE2L6 complex activates [this gene product] [SIGNOR; PMID 34199813]
26. RPS27A+UBE2M complex activates [this gene product] [SIGNOR; PMID 34199813]
27. RPS27A+UBE2N complex activates [this gene product] [SIGNOR; PMID 34199813]
28. RPS27A+UBE2NL complex activates [this gene product] [SIGNOR; PMID 34199813]
29. RPS27A+UBE2Q1 complex activates [this gene product] [SIGNOR; PMID 34199813]
30. RPS27A+UBE2Q2 complex activates [this gene product] [SIGNOR; PMID 34199813]
31. RPS27A+UBE2R2 complex activates [this gene product] [SIGNOR; PMID 34199813]
32. RPS27A+UBE2S complex activates [this gene product] [SIGNOR; PMID 34199813]
33. RPS27A+UBE2T complex activates [this gene product] [SIGNOR; PMID 34199813]
34. RPS27A+UBE2U complex activates [this gene product] [SIGNOR; PMID 34199813]
35. RPS27A+UBE2V1 complex activates [this gene product] [SIGNOR; PMID 34199813]
36. RPS27A+UBE2V2 complex activates [this gene product] [SIGNOR; PMID 34199813]
37. RPS27A+UBE2W complex activates [this gene product] [SIGNOR; PMID 34199813]
38. RPS27A+UBE2Z complex activates [this gene product] [SIGNOR; PMID 34199813]
39. UBA52+UBE2A complex activates [this gene product] [SIGNOR; PMID 34199813]
40. UBA52+UBE2B complex activates [this gene product] [SIGNOR; PMID 34199813]
41. UBA52+UBE2C complex activates [this gene product] [SIGNOR; PMID 34199813]
42. UBA52+UBE2D1 complex activates [this gene product] [SIGNOR; PMID 34199813]
43. UBA52+UBE2D2 complex activates [this gene product] [SIGNOR; PMID 34199813]
44. UBA52+UBE2D3 complex activates [this gene product] [SIGNOR; PMID 34199813]
45. UBA52+UBE2D4 complex activates [this gene product] [SIGNOR; PMID 34199813]
46. UBA52+UBE2E1 complex activates [this gene product] [SIGNOR; PMID 34199813]
47. UBA52+UBE2E2 complex activates [this gene product] [SIGNOR; PMID 34199813]
48. UBA52+UBE2E3 complex activates [this gene product] [SIGNOR; PMID 34199813]
49. UBA52+UBE2G1 complex activates [this gene product] [SIGNOR; PMID 34199813]
50. UBA52+UBE2G2 complex activates [this gene product] [SIGNOR; PMID 34199813]
51. UBA52+UBE2H complex activates [this gene product] [SIGNOR; PMID 34199813]
52. UBA52+UBE2I complex activates [this gene product] [SIGNOR; PMID 34199813]
53. UBA52+UBE2J1 complex activates [this gene product] [SIGNOR; PMID 34199813]
54. UBA52+UBE2J2 complex activates [this gene product] [SIGNOR; PMID 34199813]
55. UBA52+UBE2K complex activates [this gene product] [SIGNOR; PMID 34199813]
56. UBA52+UBE2L3 complex activates [this gene product] [SIGNOR; PMID 34199813]
57. UBA52+UBE2L5 complex activates [this gene product] [SIGNOR; PMID 34199813]
58. UBA52+UBE2L6 complex activates [this gene product] [SIGNOR; PMID 34199813]
59. UBA52+UBE2M complex activates [this gene product] [SIGNOR; PMID 34199813]
60. UBA52+UBE2N complex activates [this gene product] [SIGNOR; PMID 34199813]
61. UBA52+UBE2NL complex activates [this gene product] [SIGNOR; PMID 34199813]
62. UBA52+UBE2Q1 complex activates [this gene product] [SIGNOR; PMID 34199813]
63. UBA52+UBE2Q2 complex activates [this gene product] [SIGNOR; PMID 34199813]
64. UBA52+UBE2R2 complex activates [this gene product] [SIGNOR; PMID 34199813]
65. UBA52+UBE2S complex activates [this gene product] [SIGNOR; PMID 34199813]
66. UBA52+UBE2T complex activates [this gene product] [SIGNOR; PMID 34199813]
67. UBA52+UBE2U complex activates [this gene product] [SIGNOR; PMID 34199813]
68. UBA52+UBE2V1 complex activates [this gene product] [SIGNOR; PMID 34199813]
69. UBA52+UBE2V2 complex activates [this gene product] [SIGNOR; PMID 34199813]
70. UBA52+UBE2W complex activates [this gene product] [SIGNOR; PMID 34199813]
71. UBA52+UBE2Z complex activates [this gene product] [SIGNOR; PMID 34199813]
72. UBB+UBE2A complex activates [this gene product] [SIGNOR; PMID 34199813]
73. UBB+UBE2B complex activates [this gene product] [SIGNOR; PMID 34199813]
74. UBB+UBE2C complex activates [this gene product] [SIGNOR; PMID 34199813]
75. UBB+UBE2D1 complex activates [this gene product] [SIGNOR; PMID 34199813]
76. UBB+UBE2D2 complex activates [this gene product] [SIGNOR; PMID 34199813]
77. UBB+UBE2D3 complex activates [this gene product] [SIGNOR; PMID 34199813]
78. UBB+UBE2D4 complex activates [this gene product] [SIGNOR; PMID 34199813]
79. UBB+UBE2E1 complex activates [this gene product] [SIGNOR; PMID 34199813]
80. UBB+UBE2E2 complex activates [this gene product] [SIGNOR; PMID 34199813]
81. UBB+UBE2E3 complex activates [this gene product] [SIGNOR; PMID 34199813]
82. UBB+UBE2G1 complex activates [this gene product] [SIGNOR; PMID 34199813]
83. UBB+UBE2G2 complex activates [this gene product] [SIGNOR; PMID 34199813]
84. UBB+UBE2H complex activates [this gene product] [SIGNOR; PMID 34199813]
85. UBB+UBE2I complex activates [this gene product] [SIGNOR; PMID 34199813]
86. UBB+UBE2J1 complex activates [this gene product] [SIGNOR; PMID 34199813]
87. UBB+UBE2J2 complex activates [this gene product] [SIGNOR; PMID 34199813]
88. UBB+UBE2K complex activates [this gene product] [SIGNOR; PMID 34199813]
89. UBB+UBE2L3 complex activates [this gene product] [SIGNOR; PMID 34199813]
90. UBB+UBE2L5 complex activates [this gene product] [SIGNOR; PMID 34199813]
91. UBB+UBE2L6 complex activates [this gene product] [SIGNOR; PMID 34199813]
92. UBB+UBE2M complex activates [this gene product] [SIGNOR; PMID 34199813]
93. UBB+UBE2N complex activates [this gene product] [SIGNOR; PMID 34199813]
94. UBB+UBE2NL complex activates [this gene product] [SIGNOR; PMID 34199813]
95. UBB+UBE2Q1 complex activates [this gene product] [SIGNOR; PMID 34199813]
96. UBB+UBE2Q2 complex activates [this gene product] [SIGNOR; PMID 34199813]
97. UBB+UBE2R2 complex activates [this gene product] [SIGNOR; PMID 34199813]
98. UBB+UBE2S complex activates [this gene product] [SIGNOR; PMID 34199813]
99. UBB+UBE2T complex activates [this gene product] [SIGNOR; PMID 34199813]
100. UBB+UBE2U complex activates [this gene product] [SIGNOR; PMID 34199813]
101. UBB+UBE2V1 complex activates [this gene product] [SIGNOR; PMID 34199813]
102. UBB+UBE2V2 complex activates [this gene product] [SIGNOR; PMID 34199813]
103. UBB+UBE2W complex activates [this gene product] [SIGNOR; PMID 34199813]
104. UBB+UBE2Z complex activates [this gene product] [SIGNOR; PMID 34199813]
105. UBC+UBE2A complex activates [this gene product] [SIGNOR; PMID 34199813]
106. UBC+UBE2B complex activates [this gene product] [SIGNOR; PMID 34199813]
107. UBC+UBE2C complex activates [this gene product] [SIGNOR; PMID 34199813]
108. UBC+UBE2D1 complex activates [this gene product] [SIGNOR; PMID 34199813]
109. UBC+UBE2D2 complex activates [this gene product] [SIGNOR; PMID 34199813]
110. UBC+UBE2D3 complex activates [this gene product] [SIGNOR; PMID 34199813]
111. UBC+UBE2D4 complex activates [this gene product] [SIGNOR; PMID 34199813]
112. UBC+UBE2E1 complex activates [this gene product] [SIGNOR; PMID 34199813]
113. UBC+UBE2E2 complex activates [this gene product] [SIGNOR; PMID 34199813]
114. UBC+UBE2E3 complex activates [this gene product] [SIGNOR; PMID 34199813]
115. UBC+UBE2G1 complex activates [this gene product] [SIGNOR; PMID 34199813]
116. UBC+UBE2G2 complex activates [this gene product] [SIGNOR; PMID 34199813]
117. UBC+UBE2H complex activates [this gene product] [SIGNOR; PMID 34199813]
118. UBC+UBE2I complex activates [this gene product] [SIGNOR; PMID 34199813]
119. UBC+UBE2J1 complex activates [this gene product] [SIGNOR; PMID 34199813]
120. UBC+UBE2J2 complex activates [this gene product] [SIGNOR; PMID 34199813]
121. UBC+UBE2K complex activates [this gene product] [SIGNOR; PMID 34199813]
122. UBC+UBE2L3 complex activates [this gene product] [SIGNOR; PMID 34199813]
123. UBC+UBE2L5 complex activates [this gene product] [SIGNOR; PMID 34199813]
124. UBC+UBE2L6 complex activates [this gene product] [SIGNOR; PMID 34199813]
125. UBC+UBE2M complex activates [this gene product] [SIGNOR; PMID 34199813]
126. UBC+UBE2N complex activates [this gene product] [SIGNOR; PMID 34199813]
127. UBC+UBE2NL complex activates [this gene product] [SIGNOR; PMID 34199813]
128. UBC+UBE2Q1 complex activates [this gene product] [SIGNOR; PMID 34199813]
129. UBC+UBE2Q2 complex activates [this gene product] [SIGNOR; PMID 34199813]
130. UBC+UBE2R2 complex activates [this gene product] [SIGNOR; PMID 34199813]
131. UBC+UBE2S complex activates [this gene product] [SIGNOR; PMID 34199813]
132. UBC+UBE2T complex activates [this gene product] [SIGNOR; PMID 34199813]
133. UBC+UBE2U complex activates [this gene product] [SIGNOR; PMID 34199813]
134. UBC+UBE2V1 complex activates [this gene product] [SIGNOR; PMID 34199813]
135. UBC+UBE2V2 complex activates [this gene product] [SIGNOR; PMID 34199813]
136. UBC+UBE2W complex activates [this gene product] [SIGNOR; PMID 34199813]
137. UBC+UBE2Z complex activates [this gene product] [SIGNOR; PMID 34199813]
138. USP9X (Ubiquitin carboxyl-terminal hydrolase 9X) activates [this gene product] [SPIKE; PMID 18410486]
139. AR (Androgen receptor) regulates transcription of [this gene product] [HTRIdb; PMID 20610535]
140. FOXP3 (Forkhead box protein P3) induces transcription of [this gene product] [ExTRI, NTNU.Curated; PMID 17632414]
141. Binding partners, no direction known: MAPRE1 [HINT, HuRI, IntAct; PMID 35271311, 32296183]; TGFBR2 [BioGRID, HINT; PMID 29794480, 33961781, 34591642]; UBE2K [HINT, HuRI, Lit-BM-17; PMID 16868077, 18410486, 19549727]; UBE2N [HINT, Lit-BM-17; PMID 18410486, 24905733, 19549727]

Intercellular roles and location: intracellular

Target: MARCHF7
Identifier: Q9H992
Protein name: E3 ubiquitin-protein ligase MARCHF7